Reaction: L-Malate + 3-Acetylpyridine-adenine dinucleotide <-> H+ + Oxaloacetate + Reduced 3-acetylpyridine-adenine dinucleotide (SABIO-RK)
MetaNetX Reaction: MNXR129401

Plasmodium falciparum: malate dehydrogenase (EC 1.1.1.37), Q6VVP7. Source: An alpha-proteobacterial type malate dehydrogenase may complement LDH function in Plasmodium falciparum. Cloning and biochemical characterization of the enzyme (PMID 15317584).
  - L-Malate + 3-Acetylpyridine-adenine dinucleotide => Reduced 3-acetylpyridine-adenine dinucleotide + H+ + Oxaloacetate; rate law Michaelis-Menten; recombinant; pH 10.2; Km(3-Acetylpyridine-adenine dinucleotide) 0.00037 ± 1.9e-05 M, concentration(L-Malate) 0.02 M, kcat 175 ± 21 s^-1, kcat/Km(3-Acetylpyridine-adenine dinucleotide) 4.7e+05 M^-1 s^-1, Vmax 0.009367 ± 0.0009333 mol s^-1 g^-1
  - H+ + Oxaloacetate + Reduced 3-acetylpyridine-adenine dinucleotide => 3-Acetylpyridine-adenine dinucleotide + L-Malate; rate law Michaelis-Menten; recombinant; pH 7.5; kcat 1010 ± 150 s^-1, Vmax 0.08225 ± 0.003967 mol s^-1 g^-1, concentration(Oxaloacetate) 0.00025 M, Km(3-Acetylpyridine-adenine dinucleotide) 2.2e-05 ± 1e-06 M, kcat/Km(3-Acetylpyridine-adenine dinucleotide) 4.5e+07 M^-1 s^-1